PTCH2
Organism: Homo sapiens

Complexes listed under this subunit:
SHH, PTCH2 [KEGG-MEDICUS]
IHH, PTCH2 [KEGG-MEDICUS]
PTCH2_GAS1_transmembrane_receptor: GAS1, PTCH2 [CellPhoneDB]